Organism: Homo sapiens
Source: UniProt tissue, tissue

Members (1924):
1. AAMP, AASDHPPT, ABCA10, ABCA3, ABCA5, ABCA8, ABCB10, ABHD14B, ABHD5, ABI3, ABLIM1, ABLIM2, ACACA, ACACB, ACAD8, ACADVL, ACKR4, ACOT11, ACOX2, ACP4, ACSL1, ACTR3B, ACTR3C, ADAM17, ADAMTS12, ADAMTS17, ADAMTS7, ADAMTS9, ADAMTSL4, ADAP2, ADCY10, ADCY3, ADCY9, ADGRB2, ADGRE2, ADI1, ADIPOR1, ADIPOR2, ADNP, ADSS1, AFF4, AGMAT, AGPAT4, AHR, AHSA1, AIDA, AIG1, AIP, AK2, AK3
2. AK6, AKAP11, AKAP13, AKAP17A, AKAP6, AKAP7, AKAP8, AKAP9, AKIP1, AKR7A2, ALDH1L2, ALDH5A1, ALDH7A1, ALDH9A1, ALG10B, ALG5, ALKBH2, ALKBH3, AMOT, ANAPC11, ANGPTL1, ANGPTL2, ANK1, ANKAR, ANKRD23, ANLN, ANO1, ANO5, ANP32A, ANP32E, ANTXR2, ANXA7, AOC3, AOX1, AP2A1, AP3D1, APC, APH1A, APH1B, API5, APIP, APOBEC2, APOL2, APOL5, APPL1, APPL2, APTX, AQP1, AQP4, AR
3. ARAP1, ARAP2, ARFIP1, ARG2, ARHGAP10, ARHGAP19, ARHGAP21, ARHGAP28, ARHGAP29, ARHGAP8, ARHGEF10L, ARHGEF18, ARHGEF3, ARHGEF4, ARHGEF40, ARID1A, ARID1B, ARID3A, ARK2N, ARL1, ARMC3, ARRDC3, ARSG, ARX, ASAH2, ASB8, ASPA, ASPSCR1, ASXL1, ATF7, ATG3, ATIC, ATM, ATMIN, ATP13A4, ATP1A4, ATP1B4, ATP2A1, ATP2A2, ATP2B1, ATP2B2, ATP5F1C, ATP8A1, ATP8B1, ATXN2, AUP1, AURKA, AURKAIP1, AUTS2, AVEN
4. B3GALNT1, B3GALNT2, B3GALT4, B4GALT7, B4GAT1, BAK1, BANF1, BANF2, BAZ1B, BAZ2A, BBS1, BBS9, BCAS3, BCCIP, BCL2L12, BCO2, BDNF, BEST3, BEX1, BEX4, BFAR, BHLHA15, BHLHE41, BHMT2, BICD1, BICRA, BIN1, BIRC7, BMAL1, BMP2, BMPR1A, BOC, BPHL, BPNT1, BRCC3, BRD8, BRINP1, BST2, BTBD1, BUD23, C11orf24, C1D, C1QL4, C1RL, C1orf52, CA14, CA5B, CACNA1B, CACNA1D, CACNA1F
5. CACNA2D1, CACNA2D2, CACNB1, CACNG1, CALCOCO2, CALD1, CALU, CAMK2B, CAMK2D, CAMK2G, CAMK2N2, CAPS2, CARD19, CARMIL1, CARNMT1, CASP1, CASP2, CASP3, CASP5, CASP7, CASP8, CASP9, CASR, CASZ1, CAV1, CAVIN2, CAVIN3, CBFA2T3, CBLB, CBY1, CC2D2A, CCDC22, CCDC50, CCDC78, CCDC8, CCER2, CCHCR1, CCKBR, CCL15, CCL23, CCL8, CCNC, CCNE2, CCNF, CCNG1, CCNG2, CCNI, CD274, CD300LF, CD300LG
6. CD302, CDC37L1, CDC42BPA, CDC42BPG, CDCA4, CDCP1, CDIP1, CDIPT, CDK5RAP1, CDK5RAP2, CDK5RAP3, CDKN1B, CDKN1C, CDKN2A, CDKN2C, CDS2, CEACAM19, CEACAM3, CECR2, CEFIP, CELF2, CEP126, CEP20, CEP350, CERK, CFL2, CFLAR, CGN, CHCHD3, CHERP, CHMP1B, CHMP2B, CHMP3, CHMP4A, CHMP4B, CHODL, CHPF, CHPT1, CHRAC1, CHRDL2, CHRNA1, CHST1, CHST10, CHST3, CHSY1, CIR1, CITED4, CKAP5, CKLF, CLCN4
7. CLCN6, CLIC2, CLIC3, CLIC4, CLMP, CLOCK, CLPP, CLPX, CLSTN1, CLSTN3, CLTCL1, CMAS, CMC4, CMYA5, CNIH1, CNNM2, CNOT1, CNOT6L, CNTFR, CNTN1, CNTN4, COASY, COL12A1, COL17A1, COL20A1, COL21A1, COL4A3, COL4A4, COLEC12, COLGALT2, COMMD1, COMMD6, COP1, COPS3, COPS7A, COQ2, COQ5, COQ7, COQ8A, COX16, COX19, CPD, CPT1A, CPT1B, CPTP, CRADD, CRAT, CRB3, CREB3L2, CREB3L4
8. CREBZF, CRELD1, CRELD2, CRIM1, CRIP3, CRLF2, CRLS1, CRNN, CRTC1, CRY2, CSNK1D, CSNK1E, CSRNP1, CSRP2, CST9, CTBP2, CTDSP1, CTF1, CTNNA3, CTNNBL1, CTNS, CTSF, CTSO, CTTNBP2, CX3CL1, CXADR, CXCL14, CXCL17, CXCR3, CXCR4, CYLD, CYP1B1, CYP2A13, CYP2J2, CYP4F11, CYP4V2, CYP4X1, CYS1, DAPK2, DAPP1, DAZAP1, DBN1, DCAF6, DCANP1, DCBLD2, DCLRE1A, DCP1A, DCUN1D1, DDAH1, DDAH2
9. DDIT4, DDR1, DDR2, DDX28, DDX50, DDX60, DEDD2, DELE1, DENR, DERPC, DGCR6, DGCR6L, DGKZ, DHRS1, DHRS11, DHRS2, DHRS3, DHRS7, DHRS9, DHX32, DIAPH1, DIAPH2-AS1, DIO2, DIP2B, DIRC1, DKK2, DLG5, DMPK, DMRT2, DMTN, DNAJB2, DNAJB4, DNAJB6, DNAJC14, DNAJC5, DNAJC6, DNAJC9, DNALI1, DNM2, DNMBP, DNMT1, DNMT3A, DNMT3B, DNPH1, DOCK4, DOCK9, DOK4, DOK5, DOK7, DPCD
10. DPH1, DPH2, DPT, DPYSL3, DRAP1, DRG1, DRG2, DSCAML1, DST, DSTYK, DTL, DUS2, DUSP1, DUSP13B, DUSP8, DUX4, DVL1P1, DYNLRB1, DYNLRB2, DYRK1A, DYRK1B, DYSF, DZIP3, E2F4, E2F6, EAF1, EAF2, EAPP, ECEL1, ECI2, EDEM2, EEF1A2, EFNA3, EGLN1, EGLN2, EGLN3, EHD2, EHF, EID1, EID2, EIF3E, EIF4EBP3, EIF4G2, EIF4H, ELAC1, ELAC2, ELF1, ELF2, ELL, ELMO2
11. ELOVL7, ELP5, EMC8, EMD, EMILIN1, ENSA, ENTPD1, ENTPD2, EOLA1, EPB41L1, EPDR1, EPHB2, EPHB4, EPHB6, EPM2A, EPM2AIP1, EPS8, EPSTI1, ERBB4, ESR2, ESS2, ETFB, ETV1, EVA1A, EVC2, EYA1, EYA4, F2RL1, FAAH, FADS3, FAF1, FAM13A, FAM171A1, FAM3A, FAM50A, FAM53B, FASTK, FBLIM1, FBN3, FBP2, FBXL4, FBXO17, FBXO32, FBXO40, FBXW10B, FCHSD2, FCRL1, FEM1C, FERMT1, FGD1
12. FGD4, FGF1, FGFRL1, FHL1, FHL2, FHL3, FIBP, FILIP1, FITM1, FKBP6, FKRP, FKTN, FLNB, FLRT2, FLRT3, FMNL1, FOXE1, FOXO1, FOXO4, FRA10AC1, FRS2, FRZB, FTCDNL1, FTSJ1, FXYD1, FYCO1, FZD10, FZD2, FZD3, FZD4, FZD6, FZD8, FZD9, G0S2, G6PC3, GABARAP, GABARAPL1, GABARAPL2, GABARAPL3, GABBR2, GALNT11, GALNT12, GALNT14, GALNT15, GALNT8, GALNT9, GAS2L2, GAS2L3, GAS8, GBA2
13. GCLM, GCNA, GDF10, GEM, GET3, GFPT1, GGNBP2, GGPS1, GHR, GIPC1, GJA10, GJA9, GJC3, GJD4, GLG1, GLIS3, GLOD4, GLRX2, GLS, GLS2, GMPPB, GMPR2, GNB1L, GNE, GNG4, GNPTAB, GOLGA6A, GPAT3, GPAT4, GPD1L, GPR182, GPR78, GPRC5A, GPRC5B, GPRC5D, GPRC6A, GRB10, GRB14, GREM1, GRIN2C, GRK5, GSDME, GSKIP, GSTA4, GSTO1, GSTO2, GSTZ1, GTDC1, GTF2H2, GULP1
14. GYG1, GYS1, GZF1, HABP4, HACD2, HACD3, HADH, HAUS1, HCAR1, HCRT, HDAC11, HDGFL2, HELZ2, HGSNAT, HHLA2, HID1, HIF3A, HINFP, HIPK1, HIPK3, HIRA, HIRIP3, HIVEP2, HJURP, HJV, HK2, HLTF, HM13, HMBOX1, HMGCL, HMGCS2, HMGN3, HNF4G, HNRNPDL, HNRNPLL, HRH4, HS3ST2, HS3ST5, HSD17B13, HSDL1, HSF4, HSPB2, HSPB7, HSPB8, HTATIP2, HTD2, HTRA3, HYAL1, HYAL4, IBA57
15. IER3IP1, IFRD2, IFT74, IFT81, IFT88, IGBP1, IGF1R, IGF2BP2, IGFN1, IGSF11, IKBIP, IKBKB, IKBKG, IKZF4, IKZF5, IL13RA1, IL15, IL17D, IL17RC, IL17RD, IL18RAP, IL1RAPL1, IL1RL1, IL20, IL27RA, IL31, INE1, ING3, INMT, INPP4B, INPP5A, INPP5K, INPPL1, INSM2, INSR, INTS6, IPMK, IQGAP1, IQSEC1, IRAK2, IRF2BPL, ISCU, ISLR, ISM2, ISYNA1, ITGA11, ITGA7, ITLN1, ITPK1, ITPKC
16. ITPR2, ITSN1, JAG2, JAKMIP1, JMJD6, JPH1, JPH2, JPT1, JRKL, KALRN, KANK3, KANK4, KAT14, KAT2B, KBTBD13, KCNA7, KCNAB3, KCND2, KCND3, KCNE2, KCNE5, KCNF1, KCNG2, KCNH5, KCNIP1, KCNJ1, KCNJ18, KCNJ2, KCNJ4, KCNK15, KCNQ4, KCNQ5, KCNT1, KDM3B, KDM5C, KDSR, KEAP1, KEL, KERA, KHDC4, KHDRBS1, KHDRBS3, KIF13A, KIF16B, KIF1B, KIF1C, KIF2B, KIF2C, KIN, KIRREL3
17. KLF15, KLF6, KLHDC1, KLHDC2, KLHL24, KLHL31, KLK14, KLRF1, KMT2C, KPNA3, KPNA4, KRT79, KRTAP5-10, KRTAP5-6, KRTCAP2, KY, KYNU, LACTB, LAMA4, LAMA5, LAMP2, LANCL1, LARGE1, LARS2, LATS2, LBH, LDAF1, LDB1, LDB3, LDHA, LDHD, LDLRAD3, LEMD2, LEMD3, LEO1, LEP, LEPR, LEPROT, LEPROTL1, LETMD1, LGALS1, LGR5, LHFPL1, LHFPL6, LIMA1, LIMK1, LINS1, LIPT1, LMAN2L, LMCD1
18. LMOD1, LMTK2, LMX1B, LNPEP, LOX, LOXL4, LPAR1, LPAR2, LPAR3, LPCAT3, LPIN1, LRP10, LRP12, LRP3, LRPPRC, LRR1, LRRC17, LRRC38, LRRC39, LRRC52, LRRC8C, LRRFIP2, LRRK2, LTB4R, LTBP2, LTBP3, LTBP4, LTF, LTO1, LZTFL1, LZTS1, MAB21L1, MACF1, MADCAM1, MAFG, MAML2, MAMLD1, MAMSTR, MAP1LC3A, MAP1LC3B, MAP2K3, MAP2K4, MAP2K5, MAP2K6, MAP2K7, MAP3K10, MAP3K11, MAP3K4, MAP3K7, MAP4K3
19. MAP4K4, MAPK11, MAPK12, MAPK14, MAPK6, MAPK7, MAPKAP1, MAPKAPK3, MARK1, MARK2, MAVS, MAX, MBD5, MBNL1, MBNL2, MCM8, MDGA1, MED13L, MED24, MED25, MED30, MEF2C, METRNL, MFSD5, MGST2, MGST3, MIB2, MICU3, MIEF1, MIEF2, MINDY3, MINK1, MIPOL1, MLF1, MLIP, MLST8, MLX, MLXIP, MLYCD, MMAA, MMAB, MMP15, MMP28, MN1, MOB1A, MOB1B, MOCS2, MOK, MORC3, MPDZ
20. MPI, MPLKIP, MPV17L, MRPL43, MRPS30, MSL3, MSRB2, MT-RNR1, MT-RNR2, MTDH, MTERF2, MTHFD1L, MTIF2, MTMR14, MTPAP, MTR, MTRF1L, MTRNR2L6, MTRNR2L8, MTRR, MUL1, MVB12A, MVD, MXI1, MYBPH, MYCBP, MYF6, MYH14, MYH7, MYH7B, MYO15A, MYOC, MYOCD, MYOT, MYOZ1, MYOZ2, MYOZ3, MYZAP, N4BP1, NAA80, NACA2, NADK, NARF, NAV1, NBAS, NBEA, NCKAP1, NCKIPSD, NCLN, NCOA3
21. NDEL1, NDFIP2, NDN, NDOR1, NDRG1, NDRG2, NDST3, NDUFA1, NDUFA13, NDUFA5, NDUFAF2, NDUFS8, NEB, NECAB3, NEDD8, NEIL2, NEK4, NEK6, NELFA, NELFB, NELFE, NEMF, NEU2, NEU3, NEXN, NF2, NFAT5, NFE2L3, NFKBIZ, NFS1, NGRN, NHERF4, NHLRC1, NHP2, NIBAN1, NID2, NIN, NINJ2, NINL, NIPBL, NIPSNAP2, NIT1, NIT2, NKD1, NKG7, NLGN4X, NLRP10, NLRP2B, NLRP7, NME1
22. NMNAT1, NMNAT2, NMRK2, NNMT, NOC3L, NOD1, NOL3, NOL7, NOL8, NOM1, NOMO2, NONO, NOP53, NOS1, NOTCH2, NOTCH4, NOX4, NPFFR2, NPHP1, NPHP3, NPHP4, NPLOC4, NPRL2, NPTX2, NPY6R, NR1D1, NR1D2, NR2C2AP, NR2F6, NR4A3, NRAP, NRDC, NRF1, NRG1, NRG3, NRP1, NRXN3, NSD1, NSD3, NSMF, NSUN5, NT5C, NT5C1A, NT5DC3, NT5M, NTF4, NUAK1, NUBP2, NUDC, NUDT21
23. NUDT4, NUFIP1, NUP155, NUP210, NUPR1, NVL, OCC1, OCRL, OGFR, OGT, OMA1, OPA1, OPA3, OPTN, OR51E1, ORMDL1, ORMDL2, ORMDL3, OSBPL3, OSBPL6, OSGEP, OSGIN1, OTOF, OVOL2, OXCT1, OXSM, P2RX6, P2RY13, P3H2, P3H3, P4HA1, P4HA3, P4HTM, PA2G4, PACRG, PACSIN3, PAFAH1B3, PAK2, PALLD, PALMD, PANK1, PARD3B, PARD6A, PARK7, PARP10, PARP2, PARP3, PARP4, PARP9, PARVA
24. PARVB, PATJ, PCBP1, PCGF2, PCSK6, PCYT2, PDE1C, PDE2A, PDE4B, PDE4D, PDE4DIP, PDE5A, PDE7A, PDE7B, PDE9A, PDGFB, PDK1, PDK2, PDK3, PDK4, PDLIM1, PDLIM7, PDPN, PDZRN3, PEAR1, PEG10, PER1, PER2, PEX5, PEX7, PFDN5, PFN2, PGM3, PGM5, PGP, PHF1, PHF19, PHF20, PHF21A, PHPT1, PHYH, PI4K2A, PI4KB, PID1, PIH1D1, PIK3C2B, PIK3C3, PIK3CG, PIK3R1, PIK3R3
25. PIM3, PIN4, PINK1, PIP4K2B, PIP5K1A, PIP5K1B, PITPNM2, PKD1L2, PKD2L1, PKN1, PLA2G12A, PLA2G15, PLA2G2A, PLA2G3, PLA2G4C, PLAAT1, PLCD1, PLCD4, PLCXD3, PLEKHA1, PLEKHA2, PLEKHA4, PLEKHF1, PLEKHG5, PLEKHM1, PLEKHO1, PLIN5, PLOD3, PLPPR5, PLSCR1, PLSCR3, PLTP, PLXND1, PMF1, PMM1, PMVK, PNISR, PNKD, PNN, PNO1, PNPLA2, PNPLA6, PNPLA8, POFUT1, POGLUT1, POLE3, POLN, POLR2J, POLR2M, POMK
26. POMT1, PON1, POPDC1, POPDC2, POPDC3, PORCN, POU6F1, PPA2, PPARA, PPARD, PPARG, PPARGC1A, PPARGC1B, PPFIA4, PPIAL4A, PPIC, PPIE, PPIL1, PPIL2, PPIP5K1, PPM1B, PPM1D, PPM1G, PPOX, PPP1R10, PPP1R12B, PPP1R13L, PPP1R3A, PPP1R3B, PPP1R3D, PPP1R3E, PPP1R3F, PPP1R8, PPP2R5A, PPP2R5C, PPP6C, PPP6R3, PPRC1, PPT2, PQBP1, PRADC1, PRDM2, PRDM8, PREPL, PREX2, PRKAG3, PRKCQ, PRKN, PRMT2, PRODH
27. PROM1, PROX1, PRPF40B, PRRX1, PRSS36, PSEN2, PSENEN, PSMD14, PSMD2, PSORS1C1, PSORS1C2, PSPC1, PTBP2, PTCD1, PTCD3, PTCH1, PTGDR2, PTGER1, PTGES2, PTGIS, PTK6, PTK7, PTOV1, PTP4A2, PTP4A3, PTPN11, PTPN13, PTPRU, PUF60, PUS1, PWP1, PXDN, PXK, PYCARD, Q1T7F1, QSOX1, RAB11FIP5, RAB28, RAB2B, RAB31, RAB3IP, RAB40AL, RAB6C, RAB7A, RAB7B, RAD9B, RAF1, RALGPS1, RALY, RANBP10
28. RAP2C, RAPGEF6, RARRES2, RASD1, RASGRP2, RASGRP4, RASL10B, RBM14, RBM23, RBM39, RBM4, RBPMS, RCAN1, RCAN2, RCSD1, RDH10, RDH12, RECQL, REEP2, RELL1, RELL2, RELT, RGCC, RHBDF1, RHBDL1, RHOBTB1, RHOD, RHOT1, RHOT2, RHOU, RIN2, RIOX2, RMDN3, RNASE6, RNASE7, RNF11, RNF115, RNF135, RNF139, RNF141, RNF181, RNF217, RNF34, RNF40, RNF7, RNLS, RNPEPL1, RORC, RP1, RPH3AL
29. RPS24, RPS6KA2, RPS6KA3, RPS6KC1, RPTOR, RRAD, RRAGA, RRAS2, RREB1, RRM2B, RSF1, RSL1D1, RSPH14, RTKN, RTN2, RTN3, RTN4, RTN4RL1, RTN4RL2, RTP3, RTRAF, RUVBL1, RYR1, RYR3, S100A1, S100A13, S100A14, S100A16, S100P, SACS, SAMD9, SAMHD1, SAP30L, SAV1, SCAMP3, SCG3, SCGB1D2, SCML2, SCN1B, SCN4B, SCOC, SDCBP2, SDF2L1, SEC23IP, SELENOI, SELENON, SELENOW, SEMA3C, SEMA4D, SEMA6C
30. SEPTIN9, SERAC1, SERBP1, SERF1A, SERINC5, SERPINA5, SERPINB6, SETMAR, SETX, SFRP2, SGCA, SGCB, SGK1, SGK3, SGPP2, SH2B1, SH2B2, SH2D2A, SH3BGR, SH3BGRL3, SH3BP2, SH3D19, SH3GLB1, SH3GLB2, SHARPIN, SHF, SHOX, SHOX2, SHROOM4, SIGLEC9, SIKE1, SIRPA, SIRPG, SIRT2, SIX1, SIX2, SIX6OS1, SKIL, SLA, SLC12A6, SLC15A4, SLC16A10, SLC16A3, SLC16A7, SLC17A4, SLC1A3, SLC1A5, SLC22A1, SLC22A15, SLC22A16
31. SLC22A3, SLC22A4, SLC22A5, SLC22A6, SLC22A8, SLC25A12, SLC25A23, SLC25A24, SLC25A25, SLC25A26, SLC25A28, SLC25A33, SLC26A11, SLC26A6, SLC27A4, SLC29A2, SLC29A4, SLC2A11, SLC2A12, SLC2A4RG, SLC2A5, SLC33A1, SLC35B2, SLC35D2, SLC38A1, SLC43A1, SLC47A1, SLC48A1, SLC4A4, SLC4A5, SLC5A11, SLC5A4, SLC5A6, SLC6A12, SLC6A19, SLC6A6, SLC6A8, SLC7A10, SLC7A2, SLC7A5, SLC7A8, SLC8A1, SLC8A3, SLC9A2, SLC9A5, SLC9A6, SLC9A8, SLC9A9, SLCO1B1, SLCO2B1
32. SLCO4A1, SLF2, SLIRP, SLK, SMAD1, SMAD2, SMAD9, SMARCA1, SMARCD3, SMG1, SMNDC1, SMPD4, SMPX, SMR3B, SMYD1, SNAI2, SNAP29, SNCG, SNIP1, SNRNP35, SNTA1, SNURF, SOCS3, SORBS1, SORBS3, SORCS2, SORT1, SOX12, SOX18, SP110, SP140, SPAAR, SPARCL1, SPAST, SPATA13, SPATA9, SPDYA, SPG21, SPHK1, SPIN2B, SPON1, SPTBN4, SRA1, SRFBP1, SRPK1, SRPK2, SRPX, SRR, SRSF9, SSBP3
33. SSPN, SSX2IP, ST18, ST3GAL1, ST3GAL2, ST3GAL5, ST6GALNAC2, ST8SIA5, STARD9, STAT3, STBD1, STEAP3, STEAP4, STK10, STK17A, STK17B, STK33, STK39, STK40, STRADB, STUB1, STX10, STX3, STX7, STX8, SUCLG2, SUGCT, SUGP1, SULF1, SULF2, SUMF1, SUMF2, SUPT3H, SUPT7L, SVEP1, SYAP1, SYF2, SYNCRIP, SYNE1, SYNE2, SYNPO2, SYT14P1, TAAR1, TAAR5, TACC2, TAFAZZIN, TAOK1, TAOK3, TAX1BP3, TBC1D23
34. TBC1D3, TBC1D4, TCAP, TCEAL1, TCF12, TCF4, TCHP, TDRD3, TEAD1, TEAD4, TECR, TECRL, TENM2, TFAP2D, TFDP2, TGFBI, TGS1, THAP1, THAP3, THAP5, THEM4, TIA1, TIAL1, TICAM2, TIMELESS, TIMM10, TIMM10B, TIMM13, TIMM17B, TIMM8A, TIMM8B, TIMM9, TIMMDC1, TINAGL1, TINF2, TIRAP, TJP2, TLCD3A, TLK1, TLK2, TM7SF2, TM9SF1, TM9SF2, TMEFF1, TMEM115, TMEM121, TMEM126A, TMEM205, TMEM260, TMEM266
35. TMLHE, TMOD1, TMOD4, TMPRSS9, TNFAIP8, TNFRSF10C, TNFRSF11A, TNFRSF11B, TNFRSF12A, TNFRSF21, TNFSF11, TNFSF12, TNFSF15, TNFSF9, TNIK, TNIP1, TNKS1BP1, TNKS2, TNPO3, TNS2, TNS3, TOM1, TOM1L2, TONSL, TOP1MT, TOP3A, TOP3B, TOP6BL, TOPORS, TP53, TP53I13, TP53TG3E, TP53TG5, TP63, TP73, TPM1, TPST1, TRA2B, TRAF6, TRAF7, TRAP1, TRAPPC2, TRAPPC2B, TRARG1, TREX2, TRIB1, TRIB3, TRIM14, TRIM16, TRIM32
36. TRIM33, TRIM39, TRIM41, TRIM45, TRIM54, TRIM63, TRIM7, TRIO, TRIP10, TRUB1, TSC1, TSC2, TSC22D3, TSFM, TSTD1, TTBK1, TTLL5, TTN, TTYH3, TUBA8, TUBGCP5, TULP4, TUSC2, TWNK, TXLNB, TXLNG, TXNRD2, UACA, UBAP1, UBE2E3, UBE2G1, UBE2I, UBE2O, UBE3C, UBE4B, UBL5, UBL7, UBQLN1, UBQLN4, UBR1, UBR2, UBXN4, UCHL3, UCP2, UCP3, UFD1, UGGT1, UGGT2, UGP2, UHMK1
37. UNC13D, UNC80, UPRT, UQCC2, UQCC6, URI1, USHBP1, USP15, USP16, USP17L24, USP21, USP22, USP25, USP30, USP35, USP38, USP47, USP53, UTP20, UXT, VAMP1, VAMP2, VASN, VAV3, VDAC1, VEGFB, VEGFC, VEGFD, VEZF1, VGLL2, VLDLR, VPS13A, VPS25, VPS35, VPS37A, VPS39, VPS45, VPS50, VRK2, VSX1, WAPL, WASF2, WDR26, WDR36, WDR45, WDR45B, WDR77, WFDC12, WFIKKN2, WFS1
38. WIPF1, WIPI1, WIPI2, WNK1, WNK2, WNT10B, WNT11, WWP1, XG, XIRP1, XIRP2, XK, XPNPEP2, XPO1, XPO5, XPR1, XRN2, XYLT1, YBX2, YBX3, YEATS4, YPEL2, YWHAG, YY1AP1, ZBED1, ZBED3, ZBTB18, ZBTB34, ZBTB42, ZC3HC1, ZDHHC3, ZDHHC9, ZEB1, ZER1, ZFAND5, ZFAND6, ZFHX4, ZFYVE16, ZFYVE19, ZFYVE26, ZKSCAN4, ZMYM4, ZMYM6, ZMYND19, ZNF107, ZNF133, ZNF136, ZNF140, ZNF174, ZNF195
39. ZNF205, ZNF22, ZNF236, ZNF263, ZNF264, ZNF268, ZNF284, ZNF300, ZNF320, ZNF322, ZNF330, ZNF354C, ZNF382, ZNF383, ZNF396, ZNF397, ZNF41, ZNF423, ZNF436, ZNF480, ZNF592, ZNF641, ZNF649, ZNHIT1

Category: Skeletal muscle